A biosynthetic gene cluster
Organism: Candidatus Profftella armatura (NCBI taxon 669502)
Biosynthetic class: NRPS, Type I; PKS, Trans-AT type I
Locus: CP003468.1, positions 131662-259134
Annotation: completeness complete, quality questionable, entry retired (Entry spread over multipe genomic loci.).

Includes a ~ 55 kbp gap between dipA and dipS

Annotated genes
dipR (AGS06821.1): polyketide beta-ketoacyl:acyl carrier protein synthase, PedM-like protein. role: scaffold biosynthesis
dipQ (AGS06822.1): flavin-dependent oxygenase, PedJ-like protein. role: tailoring
dipP (AGS06823.1): type I polyketide synthase, PedI-like protein. role: scaffold biosynthesis
dipO (AGS06824.1): mixed type I polyketide synthase/non-ribosomal peptide synthetase, PedH-like protein. role: scaffold biosynthesis
dipN (AGS06825.1): flavin-containing monooxygenase, PedG-like protein. role: activation / processing
dipM (AGS06826.1): methyltransferase type 11, PedE-like protein. role: tailoring
dipL (AGS06827.1): putative FMN-dependent oxidoreductase, PedB-like protein. role: tailoring
dipK (AGS06828.1): ABC transporter substrate-binding protein, LivK-like protein. role: transport
dipJ (AGS06829.1): ABC transporter permease protein, LivH-like protein. role: transport
dipI (AGS06830.1): ABC transporter permease protein, LivM-like protein. role: transport
dipH (AGS06831.1): ABC transporter ATP-binding protein, LivG-like protein. role: transport
dipG (AGS06832.1): ABC transporter ATP-binding protein, LivF-like protein. role: transport
dipF (AGS06833.1): acyl carrier protein, PedN-like protein. role: scaffold biosynthesis
dipE (AGS06834.1): acetyl-S-AcpK beta-ketothioester polyketide intermediate transferase, PedP-like protein. role: scaffold biosynthesis
AGS06835.1: hypothetical protein
dipC (AGS06836.1): polyketide biosynthesis enoyl-CoA hydratase, PedL-like protein. role: scaffold biosynthesis
dipB (AGS06837.1): 4'-phosphopantetheinyl transferase, EntD-like protein. role: scaffold biosynthesis
dipA (AGS06838.1): malonyl CoA-acyl carrier protein transacylase, FabD-like protein. role: scaffold biosynthesis
dipS (AGS06886.1): polyketide biosynthesis acyltransferase-like protein, PedC-like protein. role: scaffold biosynthesis
dipT (AGS06887.1): mixed type I polyketide synthase/non-ribosomal peptide synthetase, PedF-like protein. role: scaffold biosynthesis
SSDC_00980: polyketide biosynthesis acyltransferase-like protein, PedC-like protein. COG3321 Polyketide synthase modules and related proteins
SSDC_00985: mixed type I polyketide synthase/non-ribosomal peptide synthetase, PedF-like protein. COG3321 Polyketide synthase modules and related proteins
SSDC_00990: seryl-tRNA synthetase. COG0172 Seryl-tRNA synthetase

Assembly line
Module 0 on dipP (PKS modular starter): acyltransferase - ACP
Module 1 on dipP (PKS trans at): ketosynthase - ketoreductase - methyltransferase - ACP
Module 2 on dipP (PKS trans at): ketosynthase - ACP - ACP - ACP
Module 3 on dipP (PKS trans at): ketosynthase - ketoreductase - ACP
Module 4 on dipT (PKS trans at): ketosynthase - ACP
Module 5 on dipT (NRPS type1): condensation (LCL) - adenylation selecting glycine [Sequence-based prediction]. inactive
Module 6 on dipT (PKS trans at): ketosynthase - ketoreductase - ACP
Module 7 on dipT (PKS trans at): ketosynthase - ketoreductase - methyltransferase - ACP - ACP - ACP
Module 8 on dipT (PKS trans at): ketosynthase - dehydratase - ketoreductase - Pyran synthase - ACP - ACP
Module 9 on dipT (PKS trans at): ketosynthase - ketoreductase - ACP
Module 10 on dipT (PKS trans at): ketosynthase - dehydratase
Module 11 on dipO (PKS trans at): ketosynthase - dehydratase - ketoreductase - ACP
Module 12 on dipO (PKS trans at): ketosynthase - dehydratase - ACP
Module 13 on dipT (PKS trans at starter): ketoreductase

References: PMID 23850282

This cluster makes diaphorin (MIBiG BGC0001092).

Compounds
diaphorin: C22H39NO9, 461.2625 Da; SMILES C[C@@H]1[C@H](C)C(C[C@@](C(O)C(NC(O)[C@@H]2C[C@@H](O)C(C)(C)[C@@H](CC(O)CO)O2)=O)(OC)O1)=C; bioactivity: cytotoxic